SLC22A1 (solute carrier family 22 (organic cation transporter), member 1)
Signalling relations curated in SPIKE. Organism: Homo sapiens.

- Upstream: HNF4A regulates (effect not stated) SLC22A1 by transcription regulation [Saborowski 2006, PMID 16436500]
- Interacts with: HCFC1 [PMID 10629049]; CERS2 (Y2H) [PMID 11543633, 17145710]